# PTL regulon

Organism: Arabidopsis thaliana
Source: ATRM (Arabidopsis Transcriptional Regulatory Map)

Activated targets (1):
- RBE (AT5G06070), C2H2 and C2HC zinc fingers superfamily protein: PMID 20409275

Regulator gene: AT5G03680, Duplicated homeodomain-like superfamily protein
